Pathway figure: Deep immune B and plasma cell repertoire in non-small cell lung cancer
Paper: Deep immune B and plasma cell repertoire in non-small cell lung cancer. Akshay J. Patel, et al. Front Immunol. 2023;14:1198665. PMC10311499, F4

Caption: Next generating sequencing data stratified according to smoking status. (A) Box plot to illustrate the differences in BTK and iBTK expression between ever smokers and never smokers. Significance testing data is shown in the figure using differential gene expression analysis in R. (B) Gene set enrichment and ontology analysis plot demonstrating the key biological pathways that were significantly upregulated in ever smokers. P value is shown according to the colour chart on the right-hand side. (C) KEGG pathway analysis illustrated for Nf-ĸB signalling cascade. Genes highlighted in red indicate significantly upregulated genes in never smokers, this includes only BAFF. Genes highlighted in green, indicate significantly upregulated genes in ever smokers.
